uroporphyrin III
Gallus gallus, Comparative Toxicogenomics Database, MeSH C022181

Effects on cell and tissue processes:
- [[Aminolevulinic Acid co-treated with Glutethimide] results in increased porphyrin-containing compound biosynthetic process] which results in increased abundance of uroporphyrin III, in Hepatocytes, Cells, Cultured (PMID 2759551)
- [[ferric nitrilotriacetate co-treated with Glutethimide] results in increased porphyrin-containing compound biosynthetic process] which results in increased abundance of uroporphyrin III, in Hepatocytes, Cells, Cultured (PMID 2759551)
